Tmem119 (MGI:MGI:2385228)
Organism: Mus musculus
Type: Gene Ontology causal activity model

Annotated activities:
- Tmem119 acts causally upstream of or within osteoblast differentiation [PMID 21239498]
- Tmem119 has protein binding; input Smad5 [PMID 21239498]
- Tmem119 has protein binding; input Smad1 [PMID 21239498]
- Tmem119 has protein binding; input Runx2 [PMID 21239498]
Other statements:
- Tmem119 (located in endoplasmic reticulum) [PMID 21239498]